adenylate cyclase activity enabled by adcy9a and adcy9b Drer
Organism: Danio rerio
Type: Gene Ontology causal activity model
Gene products: adcy9a, adcy9b

Activities:
1. adenylate cyclase activity, enabled by adcy9a [direct assay: PMID 42438824]
2. adenylate cyclase activity, enabled by adcy9b [direct assay: PMID 42438824]
Other statements:
- adcy9a (located in membrane) [direct assay: PMID 42438824]
- adcy9b (located in membrane) [direct assay: PMID 42438824]